Organism: Homo sapiens

Ligands in cell-cell communication lists:
QRFP (Orexigenic neuropeptide QRFP): listed by Baccin 2019 (via LIANA), CellChatDB (via LIANA), CellChatDB v2, CellPhoneDB (via LIANA), CellPhoneDB v5, CellTalkDB, Cellinker (via LIANA), ConnectomeDB2025, Guide to Pharmacology (via LIANA), LIANA consensus, LRdb, NicheNet v1, NicheNet v2, OmniPath ligrecextra, Pavlicev 2017, Ramilowski 2015, connectomeDB2020, iTALK; QRFP signalling; secreted signaling; ligand-receptor; secreted ligand; literature supported; stimulation; PMID 25386115, 12714592, 16500002, 23396314, 38897996, 14657341
(-)-Morphine: listed by MetaLinksDB; metabolite binding; score 499
2-Arachidonyl Glycerol ether: listed by MetaLinksDB; metabolite binding; score 275; score 263
AGT (Angiotensinogen): listed by NicheNet v1; predicted
ANXA1 (Annexin A1): listed by NicheNet v1; predicted
APP (Amyloid-beta precursor protein): listed by NicheNet v1; predicted
AVP (Vasopressin-neurophysin 2-copeptin): listed by NicheNet v1; predicted
Acetaldehyde: listed by MetaLinksDB; metabolite binding; score 322
Acetylcholine: listed by MetaLinksDB; metabolite activation; score 921
Adenosine: listed by MetaLinksDB; metabolite binding; score 237
Alfentanil: listed by MetaLinksDB; metabolite binding; score 273
Amitriptyline: listed by MetaLinksDB; metabolite binding; score 286
Amoxapine: listed by MetaLinksDB; metabolite binding; score 214
Amphetamine: listed by MetaLinksDB; metabolite binding; score 275
Anandamide: listed by MetaLinksDB; metabolite binding; score 270
CCK (Cholecystokinin): listed by NicheNet v1; predicted
Carvedilol: listed by MetaLinksDB; metabolite binding; score 274
Chlorpromazine: listed by MetaLinksDB; metabolite binding; score 267
Ciprofloxacin: listed by MetaLinksDB; metabolite binding; score 282
Clenbuterol: listed by MetaLinksDB; metabolite binding; score 276
Cyclohexylamine: listed by MetaLinksDB; metabolite binding; score 307
D-Mannose: listed by MetaLinksDB; metabolite binding; score 322
Desipramine: listed by MetaLinksDB; metabolite binding; score 280
Dopamine: listed by MetaLinksDB; metabolite binding; score 352
EDN1 (Endothelin-1): listed by NicheNet v1; predicted
EDN2 (Endothelin-2): listed by NicheNet v1; predicted
EDN3 (Endothelin-3): listed by NicheNet v1; predicted
F2 (Prothrombin): listed by NicheNet v1; predicted
GAST (Gastrin): listed by NicheNet v1; predicted
GCG (Pro-glucagon): listed by NicheNet v1; predicted
GHRL (Appetite-regulating hormone): listed by NicheNet v1; predicted
GNRH1 (Progonadoliberin-1): listed by NicheNet v1; predicted
GRP (Gastrin-releasing peptide): listed by NicheNet v1; predicted
Glycine: listed by MetaLinksDB; metabolite binding; score 283
HCRT (Hypocretin neuropeptide precursor): listed by NicheNet v1; predicted
Histamine: listed by MetaLinksDB; metabolite binding; score 935; metabolite activation
KISS1 (Metastasis-suppressor KiSS-1): listed by NicheNet v1; predicted
KNG1 (Kininogen-1): listed by NicheNet v1; predicted
NMB (Neuromedin-B): listed by NicheNet v1; predicted
NMS (Neuromedin-S): listed by NicheNet v1; predicted
NMU (Neuromedin-U): listed by NicheNet v1; predicted
NPFF (Pro-FMRFamide-related neuropeptide FF): listed by NicheNet v1; predicted
NPS (Neuropeptide S): listed by NicheNet v1; predicted
NTS (Neurotensin/neuromedin N): listed by NicheNet v1; predicted
Norepinephrine: listed by MetaLinksDB; metabolite binding; score 922
Nortriptyline: listed by MetaLinksDB; metabolite binding; score 286
OXT (Oxytocin-neurophysin 1 proprotein): listed by NicheNet v1; predicted
Oxymetazoline: listed by MetaLinksDB; metabolite binding; score 270
PA(16:0/16:0): listed by MetaLinksDB; metabolite binding; score 322
PE(16:0/16:0): listed by MetaLinksDB; metabolite binding; score 322
PMCH (Pro-MCH): listed by NicheNet v1; predicted
PROK1 (Prokineticin-1): listed by NicheNet v1; predicted
PROK2 (Prokineticin-2): listed by NicheNet v1; predicted
Palmitic acid: listed by MetaLinksDB; metabolite binding; score 945; metabolite activation
Polyoxyethylene 40 monostearate: listed by MetaLinksDB; metabolite binding; score 287
Prazosin: listed by MetaLinksDB; metabolite binding; score 366
Prostaglandin E1: listed by MetaLinksDB; metabolite binding; score 271
Prostaglandin E2: listed by MetaLinksDB; metabolite binding; score 928
Retinal: listed by MetaLinksDB; metabolite binding; score 322
SAA1 (Serum amyloid A-1 protein): listed by NicheNet v1; predicted
Serotonin: listed by MetaLinksDB; metabolite binding; score 928
TAC1 (Protachykinin-1): listed by NicheNet v1; predicted
TAC3 (Tachykinin-3): listed by NicheNet v1; predicted
TRH (Pro-thyrotropin-releasing hormone): listed by NicheNet v1; predicted
Tamsulosin: listed by MetaLinksDB; metabolite binding; score 325
Thioproperazine: listed by MetaLinksDB; metabolite binding; score 275
Thromboxane A2: listed by MetaLinksDB; metabolite inhibition; score 921
Thymidine: listed by MetaLinksDB; metabolite binding; score 205
Trazodone: listed by MetaLinksDB; metabolite binding; score 209
Trehalose: listed by MetaLinksDB; metabolite binding; score 322
UTS2 (Urotensin-2): listed by NicheNet v1; predicted
UTS2B (Urotensin-2B): listed by NicheNet v1; predicted
Uridine 5'-diphosphate: listed by MetaLinksDB; metabolite binding; score 917
Valsartan: listed by MetaLinksDB; metabolite binding; score 417; metabolite activation
XCL1 (Lymphotactin): listed by NicheNet v1; predicted
XCL2 (Cytokine SCM-1 beta): listed by NicheNet v1; predicted
beta-Ionone: listed by MetaLinksDB; metabolite binding; score 322

Receptor: QRFPR
Protein name: Pyroglutamylated RF-amide peptide receptor